Signaling by Left-right determination factor
Organism: Homo sapiens
Source: CellPhoneDB v5

Ligand -> receptor pairs (+ joins subunits):
LEFTY2 -> TDGF1 (ligand-receptor; inhibitory; PMID 22710174)
LEFTY1 -> TDGF1 (ligand-receptor; inhibitory; PMID 22710174)

Ligand-side genes: LEFTY1 (Left-right determination factor 1); LEFTY2 (Left-right determination factor 2)
Receptor genes: TDGF1